Tozasertib (USAN)
KEGG drug D08279

## Properties
- Formula: C23H28N8OS
- Exact mass: 464.2107
- Mol weight: 464.59

## Efficacy
- Antineoplastic, Aurora kinase (serine/threonine kinase) inhibitor

## Targets
- AURK
- BCR-ABL [HSA_VAR:25v1]
- FLT3 (CD135)

## Pathways of the targets
- MAPK signaling pathway (hsa04010)
- ErbB signaling pathway (hsa04012)
- Ras signaling pathway (hsa04014)
- PI3K-Akt signaling pathway (hsa04151)

## Interactions
- Drug interaction

## Class
- Antineoplastic
- DG01918  Tyrosine kinase inhibitor

## Classification
- Drug groups > Antineoplastic > DG01918  Tyrosine kinase inhibitor > DG01365  Tozasertib
- Target-based classification of drugs > Protein kinases > Serine/threonine kinases > AGC group > AURK
- Target-based classification of drugs > Protein kinases > Receptor tyrosine kinases (RTK) > PDGFR family > FLT3 (CD135)
- Target-based classification of drugs > Protein kinases > Non-receptor tyrosine kinases > ABL family > BCR-ABL [HSA_VAR:25v1]

## Comment
- Chemical structure group: DG01365

## Cross-references
- CAS: 639089-54-6
- PubChem: 96024966
- PDB-CCD: VX6[PDBj]
- LigandBox: D08279
